SynGO synapse annotation of Sgta
Organism: Rattus norvegicus
Type: Gene Ontology causal activity model
Rationale: Figure 6 shows that SGT when complimented with CSP-alpha and Hsc-70 acts against the protein misfolding (aggregation state) of SNAP-25. Supporting the formation of a trimeric complex in regulation of SNAP-25's half life. 29/01/2018 Pim - Although the data in Fig.6 show the direct role of SGT-alpha (small glutamine-rich tetratricopeptide repeat protein alpha) in the chaperoning in a cell free system. The relevance for and occurence in vivo is suggested by the IP data in Fig.5. Here SNAP-25 IP resulted in selective CSPα, Hsc70 and SGT or SNARE proteins pulldown from brain homogenates. - Effects on synaptic transmission is not shown in these or other data since the CSP KO is lethal. A role in SV exocytosis is proposed by the authors. This may be a reasonable inference, but I decided not to annotate to term 'regulation of synaptic vesicle exocytosis'.. Experimental description: Inferred from isolation of the original cDNA for SGT-alpha in PMID:11580898

Annotated activities:
1. activity of Sgta [PMID 21151134]
   part of: protein folding (occurs in presynapse) [PMID 21151134]

Gene products: Sgta